# Pyruvate dehydrogenase E1 component subunit alpha, somatic form, mitochondrial (Pyruvate dehydrogenase E1 component subunit beta, mitochondrial, PDHB, UniProt P11177)

Organism: Homo sapiens
Cofactors: Thiamine pyrophosphate
EC: 1.2.4.1
Copies in the complex: 2

## Function
The pyruvate dehydrogenase complex catalyzes the overall conversion of pyruvate to acetyl-CoA and CO(2), and thereby links the glycolytic pathway to the tricarboxylic cycle.

## Reactions catalysed
Pyruvic acid => 2-(a-Hydroxyethyl)thiamine diphosphate + Carbon dioxide
Pyruvic acid => Acetyl-CoA